Drug: Lusvertikimab (USAN/INN)
KEGG drug D12479

Properties:
  Formula: C6484H9968N1708O2024S44
  Exact mass: 145551.7286
  Mol weight: 145641.69
  Type: Peptide Monoclonal antibody
  Sequence: (Heavy chain) QVQLVESGGG LVKPGGSLRL SCAVSGFTLS DYYMAWIRQA PGKGLEWVST ISASGLRTYY PDSVKGRFTI SRDNAKNSLY LQMNSLRAED TAVYYCARPL SAHYGFNYFD YWGQGTLVTV SSASTKGPSV FPLAPCSRST SESTAALGCL VKDYFPEPVT VSWNSGALTS GVHTFPAVLQ SSGLYSLSSV VTVPSSSLGT KTYTCNVDHK PSNTKVDKRV ESKYGPPCPP CPAPEFLGGP SVFLFPPKPK DTLMISRTPE VTCVVVDVSQ EDPEVQFNWY VDGVEVHNAK TKPREEQFNS TYRVVSVLTV LHQDWLNGKE YKCKVSNKGL PSSIEKTISK AKGQPREPQV YTLPPSQEEM TKNQVSLTCL VKGFYPSDIA VEWESNGQPE NNYKTTPPVL DSDGSFFLYS RLTVDKSRWQ EGNVFSCSVM HEALHNHYTQ KSLSLSPGK (Light chain) DIQMTQSPSS LSASVGDRVT ITCRTSEDIY QGLAWYQQKP GKAPKLLLYS ANTLHIGVPS RFSGSGSGTD YTLTISSLQP EDFATYYCQQ YYDYPLAFGG GTKVEIKRTV AAPSVFIFPP SDEQLKSGTA SVVCLLNNFY PREAKVQWKV DNALQSGNSQ ESVTEQDSKD STYSLSSTLT LSKADYEKHK VYACEVTHQG LSSPVTKSFN RGEC (Disulfide bridge: H22-H96, H136-L214, H149-H205, H228-H'228, H231-H'231, H263-H323, H369-H427, H'22-H'96, H'136-L'214, H'149-H'205, H'263-H'323, H'369-H'427, L23-L88, L134-L194, L'23-L'88, L'134-L'194)

Efficacy:
  Autoimmune disease treatment, Anti-IL7 receptor antibody

Targets:
  IL7R (CD127)

Pathways of the targets:
  Cytokine-cytokine receptor interaction (hsa04060)
  JAK-STAT signaling pathway (hsa04630)

Class:
  Immunological agent
  DG02019  Interleukin inhibitor

Classification:
  Drug groups > Immunological agent > DG02019  Interleukin inhibitor
  Target-based classification of drugs > Signaling molecules and receptors > Cytokine receptors > Interleukin receptors > IL7R (CD127)

Comment:
  Treatment of autoimmune disease, including ulcerative colitis and primary Sjogren syndrome

Cross-references:
  CAS: 2375835-91-7
  PubChem: 497620892
